A KEGG ortholog group

Functional classification
  KEGG Orthology (KO) > Brite Hierarchies > Protein families: signaling and cellular processes > Transporters
  Transporters > Major facilitator superfamily (MFS) > Sugar transporters > Fucose:H+ symporter (FHS) family

The ortholog described above: MFS transporter, FHS family, fucose-galactose-glucose:H+ symporter family protein
KEGG ortholog K02429
Symbol: fucP, deoP, nagP, agaP

Genes in model organisms
  Escherichia coli K-12 MG1655: fucP

Cross-references
  COG: COG0738
  TC: 2.A.1.7

References
  Gunn FJ et al. Identification of a novel sugar-H+ symport protein, FucP, for transport of L-fucose into Escherichia coli. Mol Microbiol 12:799-809 (1994) PMID:8052131
  Sugihara J et al. Dynamics of the L-fucose/H+ symporter revealed by fluorescence spectroscopy. Proc Natl Acad Sci U S A 109:14847-51 (2012) doi:10.1073/pnas.1213445109
  Christensen M et al. Regulation of expression of the 2-deoxy-D-ribose utilization regulon, deoQKPX, from Salmonella enterica serovar typhimurium. J Bacteriol 185:6042-50 (2003) doi:10.1128/JB.185.20.6042-6050.2003
  Psakis G et al. The sodium-dependent D-glucose transport protein of Helicobacter pylori. Mol Microbiol 71:391-403 (2009) doi:10.1111/j.1365-2958.2008.06535.x
  Leyn SA et al. N-acetylgalactosamine utilization pathway and regulon in proteobacteria: genomic reconstruction and experimental characterization in Shewanella. J Biol Chem 287:28047-56 (2012) doi:10.1074/jbc.M112.382333
  Rodionov DA et al. Genomic encyclopedia of sugar utilization pathways in the Shewanella genus. BMC Genomics 11:494 (2010) doi:10.1186/1471-2164-11-494
